Candidate Homo sapiens genes, from OCR of the figure and alias matching: UXS1, NR4A1

Caption: Part of the proposed pathway for the biosynthesis of Ara4N-lipid A (, ). The pathway starts with UDP-Glc being oxidized by Ugd/PmrE to form UDP-glucuronic acid. UDP-GlcA is then oxidatively decarboxylated by the ArnA decarboxylase domain () to yield UDP-4-ketoarabinose (UDP-Ara4O). UDP-Ara4O is transaminated by ArnB, yielding the novel sugar nucleotide UDP-4-amino-4-deoxyarabinose (UDP-Ara4N). The N-terminal domain of ArnA can formylate UDP-Ara4N and has been proposed to help displace the reaction catalyzed by ArnB toward UDP-Ara4N synthesis and generate a transiently formylated product ().
Paper: Crystal Structure and Mechanism of the Escherichia coli ArnA (PmrI) Transformylase Domain. An Enzyme for Lipid A Modification with 4-Amino-4-deoxy-L-arabinose and Polymyxin Resistance,. Petia Z. Gatzeva-Topalova, et al. Biochemistry. ;44(14):5328-5338. PMC2583347, F1
Pathway figure: Part of the proposed pathway for the biosynthesis of Ara4N-lipid A (, )
